Pathway figure: Carotene synthesis pathway
Paper: Leaf color variation mechanism of the yellow-to-green mutant ‘ytg-2’ in Phaseolus vulgaris L. Ziyan Wang, et al. Breed Sci. 2025 Jun;75(3). PMC12457786, F9

Caption: Carotene synthesis pathway. Up-regulated genes are shown in green squares; down-regulated genes are shown in red squares
